AKNA (AT-hook transcription factor)
Signalling relations curated in SPIKE. Organism: Homo sapiens.

- Interacts with: GIGYF2 [PMID 16120600]; CD2BP2 [PMID 16000308]